Type: protein
Organism: Homo sapiens

Curated causal relations that act on it:
1. INS (Insulin) up-regulates [this protein] (indirect).
  Evidence (PMID 15209375; Homo sapiens): The interaction ofinsulin and growth factors with their receptors on the outside surface of a cell, leads to the activation of phosphatidylinositol 3-kinase (pi 3-kinase) and generation of the phosphatidylinositol 3,4,5-trisphosphate (ptdins(3,4,5)p3) second messenger at the inner surface of the cell membrane.
2. TGFB1 (Transforming growth factor beta-1 proprotein) up-regulates the activity of [this protein] (indirect).
  Evidence (PMID 19114990; Homo sapiens): First, TGF-beta can rapidly activate PI3K, as indicated by the phosphorylation of its downstream effector Akt
3. CD28 (T-cell-specific surface glycoprotein CD28) up-regulates [this protein] by binding.
  Evidence (PMID 18006698; Homo sapiens, T-lymphocyte): Cd28 can bind directly to pi3k by a well-characterized ymnm binding motif in its cytoplasmic domain.
4. ERBB3 (Receptor tyrosine-protein kinase erbB-3) up-regulates [this protein] by binding.
  Evidence (PMID 16729043; Homo sapiens): Pi3k is the sole binding partner to six tyrosines of erbb3 and one in erbb4.
5. ERBB4 (Receptor tyrosine-protein kinase erbB-4) up-regulates [this protein] by binding.
  Evidence (PMID 16729043; Homo sapiens): Pi3k is the sole binding partner to six tyrosines of erbb3 and one in erbb4.
6. GNGT1 (Guanine nucleotide-binding protein G(T) subunit gamma-T1) up-regulates [this protein] by binding.
  Evidence (PMID 12507995; Homo sapiens): Therefore, we conclude that in vivo, g beta gamma activates pi3k gamma by a mechanism assigning specific roles for both pi3k gamma subunits, i.e., membrane recruitment is mediated via the noncatalytic p101 subunit, and direct stimulation of g beta gamma with p110 gamma contributes to activation of pi3k gamma.
7. HRAS (GTPase HRas) up-regulates [this protein] by binding.
  Evidence (PMID 9727023; Homo sapiens): Grb2 binds and activates sos, which then activates ras, and this activates p110 independently of p85. it was also described that ras interacts with pi3k in a direct manner. lysine residue 227 is essential for the interaction of ras with pi3k we show here, however, that in vivo there are marked quantitative differences in the ability of ki- and ha-ras to activate raf-1 and phosphoinositide 3 kinase. the mechanism of raf-1 activation is complex, but it is clear that one important role of ras is to recruit raf-1 to the plasma membrane where a series of events is initiated that ultimately leads to full raf-1 activation. These events include tyrosine, serine, and threonine phosphorylation plus interactions with ras, phospholipids, 14-3-3 proteins and their associated proteins, and possibly dimerization.
  Evidence (PMID 21779497; Homo sapiens): Grb2 binds and activates sos, which then activates ras, and this activates p110 independently of p85. it was also described that ras interacts with pi3k in a direct manner. lysine residue 227 is essential for the interaction of ras with pi3k we show here, however, that in vivo there are marked quantitative differences in the ability of ki- and ha-ras to activate raf-1 and phosphoinositide 3 kinase. the mechanism of raf-1 activation is complex, but it is clear that one important role of ras is to recruit raf-1 to the plasma membrane where a series of events is initiated that ultimately leads to full raf-1 activation. These events include tyrosine, serine, and threonine phosphorylation plus interactions with ras, phospholipids, 14-3-3 proteins and their associated proteins, and possibly dimerization.
8. IRS2 (Insulin receptor substrate 2) up-regulates [this protein] by binding.
  Evidence (PMID 12850284; Homo sapiens): There was a high level of irs-2 expression and insulin-stimulated tyrosyl phosphorylation as early as embryonic day 15 with robust pi3k binding and activation
9. ITGB4 (Integrin beta-4) up-regulates [this protein] by binding.
  Evidence (PMID 9428518; Homo sapiens): Stable expression of alpha6beta4 increased carcinoma invasion in a pi3k-dependent manner, and transient expression of a constitutively active pi3k increased invasion in the absence of alpha6beta4. Ligation of alpha6beta4 stimulated significantly more pi3k activity than ligation of beta1 integrins, establishing specificity among integrins for pi3k activation.
10. KRAS (GTPase KRas) up-regulates [this protein] by binding.
  Evidence (PMID 21779497; Homo sapiens): Grb2 binds and activates sos, which then activates ras, and this activates p110 independently of p85./it was also described that ras interacts with pi3k in a direct manner.
  Evidence (PMID 9727023; Homo sapiens): Grb2 binds and activates sos, which then activates ras, and this activates p110 independently of p85./it was also described that ras interacts with pi3k in a direct manner.
11. LTK (Leukocyte tyrosine kinase receptor) up-regulates [this protein] by binding.
  Evidence (PMID 9223670; Homo sapiens, neuron): Although c-cbl is found to be phosphorylated by ltk and therefore is a second candidate linking ltk with the pi3-kinase pathway along with irs-1, we found that the p85 subunit of pi3 kinase directly binds to tyrosine 753 of ltk, which is located within a yxxm motif, a consensus binding amino acid sequence for the sh2 domain of p85
12. NRAS (GTPase NRas) up-regulates [this protein] by binding.
  Evidence (PMID 21779497; Homo sapiens): Grb2 binds and activates sos, which then activates ras, and this activates p110 independently of p85. It was also described that ras interacts with pi3k in a direct manner.llysine residue 227 is essential for the interaction of ras with pi3k
13. PI3K (complex: PIK3R1, PIK3CA) up-regulates the activity of [this protein] by binding.
  Evidence (PMID 14665640; Chlorocebus aethiops, COS cell): Signal transduction pathways triggered by Tie2 have been extensively examined. Tyr-1101of Tie2 directly associates in a phosphotyrosine (pTyr)-dependent manner with the p85 regulatory subunit of phosphatidylinositol (PI) 3-kinase, which in turn activate PI 3-kinase, leading to cell motility and survival
14. PIK3AP1 (Phosphoinositide 3-kinase adapter protein 1) up-regulates [this protein] by binding.
  Evidence (PMID 22187458; Homo sapiens, macrophage): This accumulation of tyrosine-phosphorylated bcap at the membrane with its associated pi3k would then allow for the catalysis of ptd ins p2 to ptd ins p3 and downstream pi3k-dependent signals. Therefore, bcap is an essential activator of the pi3k pathway downstream of tlr signaling, providing a brake to limit potentially pathogenic excessive tlr responses.
15. PIK3R1 (Phosphatidylinositol 3-kinase regulatory subunit alpha) up-regulates the activity of [this protein] by binding.
  Evidence (PMID 14665640; Chlorocebus aethiops, COS cell): Signal transduction pathways triggered by Tie2 have been extensively examined. Tyr-1101of Tie2 directly associates in a phosphotyrosine (pTyr)-dependent manner with the p85 regulatory subunit of phosphatidylinositol (PI) 3-kinase, which in turn activate PI 3-kinase, leading to cell motility and survival
16. TNF (Tumor necrosis factor) up-regulates [this protein] by binding.
  Evidence (PMID 10485710; Homo sapiens): Tnf activates phosphatidylinositol-3-oh kinase (pi(3)k)
17. PRKCB (Protein kinase C beta type) up-regulates the activity of [this protein] by phosphorylation at Ser582 (LWHFRYEsLKHPKAY).
  Evidence (PMID 23824069; Homo sapiens, HEK-293 cell): Remarkably we find that PKCβ phosphorylates Ser582 in the helical domain of the PI3Kγ catalytic subunit p110γ in response to clustering of the high-affinity IgE receptor (FcεRI) and/or store-operated Ca²⁺- influx in mast cells. Phosphorylation of p110γ correlates with the release of the p84 PI3Kγ adapter subunit from the p84-p110γ complex.As functional p84-p110γ is key to GPCR-mediated p110γ signaling, this suggests that PKCβ-mediated p110γ phosphorylation disconnects PI3Kγ from its canonical inputs from trimeric G proteins, and enables p110γ to operate downstream of Ca²⁺ and PKCβ.
18. (5Z)-5-(quinoxalin-6-ylmethylidene)-1,3-thiazolidine-2,4-dione (chemical) down-regulates the activity of [this protein] by chemical inhibition.
  Evidence (PMID 31195053; Mus musculus, astrocyte): We identified the protective effect of the PI3Kγ inhibitor AS605240 against stroke-related injury in the mouse model of transient intraluminal middle cerebral artery occlusion (tMCAO). in this study, the effects of AS605240 on astrocytes were studied in cell cultures.
19. 1-[4-[[2-(2-amino-5-pyrimidinyl)-7-methyl-4-(4-morpholinyl)-6-thieno[3,2-d]pyrimidinyl]methyl]-1-piperazinyl]-2-hydroxy-1-propanone (chemical) down-regulates [this protein] by chemical inhibition.
  Evidence (Other; Homo sapiens; Selleck)
20. 3-[2,4-diamino-7-(3-hydroxyphenyl)-6-pteridinyl]phenol (chemical) down-regulates the activity of [this protein] by chemical inhibition.
  Evidence (PMID 22037378; in vitro): Our data set represents the most detailed comprehensive assessment of the reactivity of known and clinical kinase inhibitors across the kinome published to date.   The data also show that for at least 15 of the 27 kinases that are the primary, intended targets for the compounds tested and that are represented in the assay panel, selective inhibitors, as assessed by both absolute selectivity across the kinome and selectivity relative to the primary target, are among the 72 tested here.
21. 3-[2,4-diamino-7-(3-hydroxyphenyl)-6-pteridinyl]phenol (chemical) down-regulates [this protein] by chemical inhibition.
  Evidence (Other; Homo sapiens; Selleck)
22. 3-methyladenine (chemical) down-regulates [this protein] by chemical inhibition.
  Evidence (Other; Homo sapiens; Selleck)
23. 5-[(2,2-difluoro-1,3-benzodioxol-5-yl)methylidene]thiazolidine-2,4-dione (chemical) down-regulates [this protein] by chemical inhibition.
  Evidence (Other; Homo sapiens; Selleck)
24. AS-605240 (chemical) down-regulates [this protein] by chemical inhibition.
  Evidence (Other; Homo sapiens; Selleck)
25. BKM120 (chemical) down-regulates [this protein] by chemical inhibition.
  Evidence (Other; Homo sapiens; Selleck)
26. CAY10505 (chemical) down-regulates [this protein] by chemical inhibition.
  Evidence (Other; Homo sapiens; Selleck)
27. CH5132799 (chemical) down-regulates [this protein] by chemical inhibition.
  Evidence (Other; Homo sapiens; Selleck)
28. GSK1059615 (chemical) down-regulates [this protein] by chemical inhibition.
  Evidence (Other; Homo sapiens; Selleck)
29. GSK2126458 (chemical) down-regulates [this protein] by chemical inhibition.
  Evidence (Other; Homo sapiens; Selleck)
30. IC-87114 (chemical) down-regulates [this protein] by chemical inhibition.
  Evidence (Other; Homo sapiens; Selleck)
31. PI-103 (chemical) down-regulates [this protein] by chemical inhibition.
  Evidence (Other; Homo sapiens; Selleck)
32. PIK-90 (chemical) down-regulates [this protein] by chemical inhibition.
  Evidence (Other; Homo sapiens; Selleck)
33. PIK-93 (chemical) down-regulates [this protein] by chemical inhibition.
  Evidence (Other; Homo sapiens; Selleck)
34. PKI-402 (chemical) down-regulates [this protein] by chemical inhibition.
  Evidence (Other; Homo sapiens; Selleck)
35. PKI-587 (chemical) down-regulates [this protein] by chemical inhibition.
  Evidence (Other; Homo sapiens; Selleck)
36. PP121 (chemical) down-regulates [this protein] by chemical inhibition.
  Evidence (Other; Homo sapiens; Selleck)
37. XL765 (chemical) down-regulates [this protein] by chemical inhibition.
  Evidence (Other; Homo sapiens; Selleck)
38. ZSTK-474 (chemical) down-regulates [this protein] by chemical inhibition.
  Evidence (Other; Homo sapiens; Selleck)
39. dactolisib (chemical) down-regulates [this protein] by chemical inhibition.
  Evidence (PMID 21803746; Homo sapiens, melanoma cell; ATP-competitive inhibitor of PI3K and mTOR): The dual pi3k and mtorc1/2 inhibitor bez235 was highly specific
40. pictrelisib (chemical) down-regulates [this protein] by chemical inhibition.
  Evidence (PMID 21876152; Homo sapiens, breast): Currently, several pi3k inhibitors, including gdc0941 (genentech) and bez235 (novartis pharmaceuticals), have entered phase i clinical trials, and in addition, isoform-specific compounds are being developed
41. PKA (protein family: PRKACA, PRKACG, PRKACB) down-regulates the activity of [this protein] by phosphorylation at Thr1024 (YLALRHHtNLLIILF).
  Evidence (PMID 21474070; Homo sapiens, HEK-293T cell): Anchored PKA activates PDE3B to enhance cAMP degradation and phosphorylates p110γ to inhibit PIP(3) production.

Regulated entity: PIK3CG
Identifier: P48736
Protein name: Phosphatidylinositol 4,5-bisphosphate 3-kinase catalytic subunit gamma isoform